# Nortriptyline
KEGG drug group DG00935

Class:
  Neuropsychiatric agent
  DG01730  Non-selective monoamine reuptake inhibitor
  DG01728  Tricyclic antidepressant
  Metabolizing enzyme substrate
  DG01644  CYP2D6 substrate

Members:
  D08288  Nortriptyline (INN)
  D00816  Nortriptyline hydrochloride (JP19/USP/INN)  <JP/US>

Comment:
  ATC code: N06AA10
